SynGO synapse annotation of CkIIbeta
GO-CAM causal activity model. Organism: Drosophila melanogaster.
Rationale: The authors use the drosophila NMJ to study genes involved in the stable formation of synapses. Using an RNAi screen they identify CK2b as essential for synapse formation. -Knockdown of CK2b let to the formation of postsynaptic structures (marked with dGluRIII) that are not opposed to presynaptic terminals (marked with Brp). A similar phenotype was observed in an CK2b hypomorph (CK2b-P1) and an near-complete knockout (CK2b-P1/CK2b 26-2). (Figure 1) -Only presynaptic CK2b expression is required, since knockdown in the neuron, but not in the muscle, induces the phenotype (figure 2). Additionally, the phenotype can be rescued by presynaptic, but not postsynaptic re-expression of CK2 (Figure 3). -The knockdown efficacy is demonstrated via western blot (figure 2K). Fly CK2b has 88% homology with mouse CK2b (main text) 24/11/2017 Pim - I have selected the 'regulation of ...' variant since CK2 is a signaling protein.. Experimental description: Using an in vivo RNAi screen targeting the Drosophila kinome and phosphatome, we identify 11 kinases and phosphatases controlling synapse stability by regulating cytoskeletal, phospholipid, or metabolic signaling. We focus on casein kinase 2 (CK2) and demonstrate that the regulatory (b) and catalytic (a) subunits of CK2 are essential for synapse maintenance.

Annotated activities:
1. activity of CkIIbeta [PMID 24395637]
   part of: regulation of synapse organization (occurs in neuromuscular junction) [PMID 24395637]

Gene products: CkIIbeta